Interaction between IL-1B and I-kB kinase/NF-kB signalling pathway, which have positive activation of Nuclear Factor Kappa B Subunit 1
Innate Immune Response to Tick-Borne Pathogens: Cellular and Molecular Mechanisms Induced in the Hosts. Alessandra Torina, et al. Int J Mol Sci. 2020 Aug;21(15):5437. PMC7432002, F5

Interaction between IL-1β and I-kB kinase/NF-kB signalling pathway, which have positive activation of Nuclear Factor Kappa B Subunit 1. NF-kB is a pleiotropic transcription factor present in almost all cell types. It is the endpoint of a series of signal transduction events initiated by a vast array of stimuli related to many biological processes such as inflammation, immunity, differentiation, cell growth, tumorigenesis and apoptosis. Positive activation of CASP8 (score: 0.900).

Text mining of the figure suggests these Homo sapiens genes: TNFRSF10A, JAK3, FADD, FAS, JAK1, TNFSF10, IKBKB, NFKB1, JAK2, CASP8, BCL3, IL12RB1, IL1B, IL17A, IL18
